Pathway figure: Network of miRNAs and target genes in OS
Paper: MicroRNAs and Potential Targets in Osteosarcoma: Review. Valerie B. Sampson, et al. Front Pediatr. 2015;3:69. PMC4547013, F1
Automatic matches of the figure's words to Homo sapiens gene names (unchecked): IGF1R, EGFR, RHOA, PTEN, ROCK1, STAT3, DTL, MIR205, E2F1, SATB2, RUNX2, MYC, E2F3

Caption: Network of miRNAs and target genes in OS. The figure depicts altered miRNA genes that play a critical role in the development and progression of OS. The majority of miRNAs are downregulated (tumor suppressors) and target genes are overexpressed (oncogenes). Upregulated miRNAs (oncogenes) are depicted by upward arrows and target genes are repressed (tumor suppressors). Abbreviations: MDR1, multi-drug resistance 1; FasL, Fas ligand; IGF-1R, insulin-like growth factor 1 receptor; EGFR, epidermal growth factor receptor; ROCK1, Rho-associated coiled-coil kinase 1; Bcl2, B-cell lymphoma-2; Bcl-xL, B-cell lymphoma-extra large; Mcl-1, myeloid leukemia cell differentiation protein; PTEN, phosphatase and tensin homolog; MMP-13, matrix metalloprotease-13; N-Cad, N-Cadherin; SATB2, special AT-rich sequence-binding protein 2; RUNX2, runt-related transcription factor 2; DTL, denticleless protein homolog). Solid gray arrows represent activated signaling pathway; solid blunt lines represent inhibition of signals; dotted gray lines represent indirect signaling pathways.
